MNXR107102: 4,5-dihydroxyphthalate carboxy-lyase (3,4-dihydroxybenzoate-forming)

Reaction: 3,4-dihydroxybenzoate (MNXM1137687) + CO2 (MNXM13) = 4,5-dihydroxyphthalate (MNXM1894) + H(+) (MNXM1)
Mass and charge balanced.
Compounds:
- 3,4-dihydroxybenzoate (MNXM1137687; chebi:36241), C7H5O4, charge -1, SMILES O=C([O-])C1=CC(O)=C(O)C=C1
- CO2 (MNXM13; chebi:16526), CO2, charge 0, SMILES O=C=O
- 4,5-dihydroxyphthalate (MNXM1894; chebi:58051), C8H4O6, charge -2, SMILES O=C([O-])C1=C(C(=O)[O-])C=C(O)C(O)=C1
- H(+) (MNXM1; mnx:PROTON), H, charge 1, SMILES [H+]
EC numbers: 4.1.1.55 (4,5-dihydroxyphthalate decarboxylase)

The same reaction in each source database:
- KEGG R01635 (4,5-dihydroxyphthalate carboxy-lyase (3,4-dihydroxybenzoate-forming)): 4,5-Dihydroxyphthalate <=> 3,4-Dihydroxybenzoate + CO2
- MetaCyc 45-DIHYDROXYPHTHALATE-DECARBOXYLASE-RXN: 4,5-dihydroxyphthalate + H+ => protocatechuate + CO2
- Rhea 24184: 4,5-dihydroxyphthalate + H(+) = 3,4-dihydroxybenzoate + CO2
- ModelSEED rxn01196 (4,5-Dihydroxyphthalate carboxy-lyase (3,4-dihydroxybenzoate-forming); 4,5-Dihydroxyphthalate carboxy-lyase; 4,5-dihydroxyphthalate carboxy-lyase; 4,5-dihydroxyphthalate carboxy-lyase (3,4-dihydroxybenzoate-forming); 4,5-dihydroxyphthalate decarboxylase; R01635): H+ + 4,5-Dihydroxyphthalate = CO2 + Protocatechuate
